SRPRB
Type: protein
Organism: Homo sapiens
Identifier: Q9Y5M8
Protein name: Signal recognition particle receptor subunit beta

Curated causal relations that act on it:
- SRP54 (Signal recognition particle subunit SRP54) up-regulates the activity of SRPRB by binding.
  Evidence (PMID 30649417; in vitro): The multi-domain SRP GTPase SRP54 recognizes the signal with its M domain and establishes the targeting complex consisting of its NG domain bound to the homologous NG domain of the SRP receptor SRα at a proximal ribosome binding site.